Organism: Mus musculus
Source: CORUM
Purification: coimmunoprecipitation
Reference: PMID 16111639

Subunits (3):
- Prkd1 (protein kinase D1): Serine/threonine-protein kinase D1
- Rap1a (Rap1a member of RAS oncogene family): Ras-related protein Rap-1A
- Itgb1 (integrin beta 1 (fibronectin receptor beta)): Integrin beta-1

Complex: Itgb1-Rap1a-Prkd1 complex
The authors propose a novel adaptor protein function for PKD1 in regulating integrin functional activity in T cells that involves rapid, transient membrane translocation of both PKD1 and Rap1 to beta-1 integrins.
Functions: regulation of integrin activation
